Pathway figure: RNA modification in the generation of acquired drug resistance in glioma
Paper: The role of RNA modification in the generation of acquired drug resistance in glioma. Yu Yan, et al. Front Genet. 2022;13:1032286. PMC9692093, F2
Automatic matches of the figure's words to Homo sapiens gene names (unchecked): EZH2, GM2A, SOX21, NANOG, JPX, FTO, PDK1, RMRP, ZNRF3, GSC, MYC, ADAR, IGF2BP3
Automatic matches of the figure's words to Mus musculus gene names (unchecked): Ezh2, Gm2a, Sox21, Nanog, Jpx, Fto, Pdk1, Rmrp, Znrf3, Gsc, Myc, Adar, Igf2bp3

Caption: RNA modification and related regulators involved in TMZ resistance. (A) RNA m6A modification and its “writers”, “erasers” and “readers”, each color represents one individual pathway related to m6A modification regulators, and these pathways may finally cause different effect to TMZ treatment; (B) m5C modifications in rRNAs or lncRNAs may play a potential role in TMZ chemoresistance but the mechanisms still remain unclear; (C) RNA m1A modification related genes expression pattern has been proved to be associated with TMZ resistance; (D) A to I editing may effect TMZ resistance by participating in GSC self-renewal and stemness, and the important role of NF–kB pathway has also been realized.
